8-hydroxygeraniol dehydrogenase
EC 1.1.1.324
Class: Oxidoreductases > Acting on the CH-OH group of donors > With NAD+ or NADP+ as acceptor
Systematic name: (6E)-8-hydroxygeraniol:NADP+ oxidoreductase
Also called: 8-hydroxygeraniol oxidoreductase; CYP76B10; G10H; CrG10H; SmG10H; acyclic monoterpene primary alcohol:NADP+ oxidoreductase

## Reaction
* (6E)-8-hydroxygeraniol + 2 NADP+ = (6E)-8-oxogeranial + 2 NADPH + 2 H+ (overall reaction)
* (1a) (6E)-8-hydroxygeraniol + NADP+ = (6E)-8-hydroxygeranial + NADPH + H+
* (1b) (6E)-8-hydroxygeraniol + NADP+ = (6E)-8-oxogeraniol + NADPH + H+
* (1c) (6E)-8-hydroxygeranial + NADP+ = (6E)-8-oxogeranial + NADPH + H+
* (1d) (6E)-8-oxogeraniol + NADP+ = (6E)-8-oxogeranial + NADPH + H+

## Reactions in KEGG
* (6E)-8-Hydroxygeraniol + 2 NADP+ <=> (6E)-8-Oxogeranial + 2 NADPH + 2 H+ (R08499)
* (6E)-8-Hydroxygeraniol + NADP+ <=> (6E)-8-Hydroxygeranial + NADPH + H+ (R09926)
* (6E)-8-Hydroxygeranial + NADP+ <=> (6E)-8-Oxogeranial + NADPH + H+ (R09927)
* (6E)-8-Hydroxygeraniol + NADP+ <=> (6E)-8-Oxogeraniol + NADPH + H+ (R09928)
* (6E)-8-Oxogeraniol + NADP+ <=> (6E)-8-Oxogeranial + NADPH + H+ (R09929)

## Substrates
* (6E)-8-hydroxygeraniol; NADP+; (6E)-8-hydroxygeranial; (6E)-8-oxogeraniol

## Products
* (6E)-8-oxogeranial; NADPH; H+; (6E)-8-hydroxygeranial; (6E)-8-oxogeraniol

## Pathways
* Monoterpenoid biosynthesis (map00902)
* Metabolic pathways (map01100)
* Biosynthesis of secondary metabolites (map01110)

## Comment
* Contains Zn2+. The enzyme catalyses the oxidation of (6E)-8-hydroxygeraniol to (6E)-8-oxogeranial via either (6E)-8-hydroxygeranial or (6E)-8-oxogeraniol. Also acts on geraniol, nerol and citronellol. May be identical to EC 1.1.1.183 geraniol dehydrogenase. The recommended numbering of geraniol gives 8-hydroxygeraniol as the substrate rather than 10-hydroxygeraniol as used by references 1 and 2. See prenol nomenclature {iupac/misc/prenol#p1::Pr-1}.

## Orthologs
* 8-hydroxygeraniol dehydrogenase (K23232)

## History
* EC 1.1.1.324 created 2012

## References
* Ikeda H et al. Acyclic monoterpene primary alcohol:NADP+ oxidoreductase of Rauwolfia serpentina cells: the key enzyme in biosynthesis of monoterpene alcohols. J Biochem 109:341-7 (1991) PMID:1864846
* Hallahan DL et al. Purification and characterization of an acyclic monoterpene primary alcohol:NADP+ oxidoreductase from catmint (Nepeta racemosa). Arch Biochem Biophys 318:105-12 (1995) PMID:7726550
